Spermidine biosynthesis in Yersinia pestis

Class: Amine and polyamine biosynthesis

Sub-pathway: spermidine from putrescine
Step 1 of 1: Polyamine aminopropyltransferase, gene speE (YPO3411), UniProt Q8ZBJ8, EC 2.5.1.16
  S-adenosyl 3-(methylsulfanyl)propylamine + putrescine = S-methyl-5'-thioadenosine + spermidine + H(+) [RHEA:12721]
  Location: Cytoplasm
  Function: Catalyzes the irreversible transfer of a propylamine group from the amino donor S-adenosylmethioninamine (decarboxy-AdoMet) to putrescine (1,4-diaminobutane) to yield spermidine.
  Evidence for the pathway: by sequence model
